Adenosine Monophosphate
Oryctolagus cuniculus, Comparative Toxicogenomics Database, MeSH D000249

Interactions in context:
- Adenosine Monophosphate affects the reaction [Bay W1807 inhibits the reaction [[PYGM protein results in increased reduction of sodium arsenate] which results in increased chemical synthesis of arsenite]] (PMID 17693424)
- Adenosine Monophosphate affects the reaction [CP 320626 inhibits the reaction [[PYGM protein results in increased reduction of sodium arsenate] which results in increased chemical synthesis of arsenite]] (PMID 17693424)
- Adenosine Monophosphate affects the susceptibility to [alvocidib inhibits the reaction [[PYGM protein results in increased reduction of sodium arsenate] which results in increased chemical synthesis of arsenite]] (PMID 17693424)
- Adenosine Monophosphate inhibits the reaction [4-Chloromercuribenzenesulfonate inhibits the reaction [[PYGM protein results in increased reduction of sodium arsenate] which results in increased chemical synthesis of arsenite]] (PMID 17693424)
- Adenosine Monophosphate inhibits the reaction [alvocidib results in decreased activity of PYGM protein] (PMID 11368340)
- Adenosine Monophosphate inhibits the reaction [Caffeine inhibits the reaction [[PYGM protein results in increased reduction of sodium arsenate] which results in increased chemical synthesis of arsenite]] (PMID 17693424)
- Adenosine Monophosphate promotes the reaction [PYGM protein modified form results in increased reduction of arsenic acid] (PMID 17693425)
- [Glucose co-treated with Adenosine Monophosphate] promotes the reaction [Caffeine inhibits the reaction [[PYGM protein results in increased reduction of sodium arsenate] which results in increased chemical synthesis of arsenite]] (PMID 17693424)
